Ligand: thio-BCTC
Type: synthetic organic

Targets:
- TRPM8 [Trpm8] (channel blocker, antagonist; pIC50 5.5; mouse; PMID 14757700)
- TRPM8 [Trpm8] (channel blocker, inhibition; pIC50 5.5; rat; PMID 14757700, 17135413)